# flhD regulon

Organism: Escherichia coli str. K-12 substr. MG1655
Source: Abasy Atlas

Activated targets (1):
- FlhDC: strong evidence

Regulator gene: b1892, DNA-binding transcriptional dual regulator FlhD
